Ortholog: C-X-C chemokine receptor type 2
KEGG ortholog K05050
Symbol: CXCR2, IL8RB, CD182

Pathways:
- Cytokine-cytokine receptor interaction (map04060)
- Viral protein interaction with cytokine and cytokine receptor (map04061)
- Chemokine signaling pathway (map04062)
- Phospholipase D signaling pathway (map04072)
- Endocytosis (map04144)
- Epithelial cell signaling in Helicobacter pylori infection (map05120)
- Human cytomegalovirus infection (map05163)

Diseases:
- Neutropenic disorders (H00100)

Functional classification:
- KEGG Orthology (KO) > Brite Hierarchies > Protein families: signaling and cellular processes > G protein-coupled receptors
- KEGG Orthology (KO) > Brite Hierarchies > Protein families: signaling and cellular processes > Cytokine receptors
- KEGG Orthology (KO) > Brite Hierarchies > Protein families: signaling and cellular processes > CD molecules
- G protein-coupled receptors > Rhodopsin family > Chemokine > CXC Chemokine
- Cytokine receptors > Chemokine receptors > CXC Chemokine
- CD molecules > Proteins

Genes in model organisms:
- Homo sapiens (human): CXCR2
- Mus musculus (house mouse): Cxcr2
- Rattus norvegicus (rat): Cxcr2
- Danio rerio (zebrafish): cxcr2, cxcr1

Cross-references:
- GO: 0004918

References:
- Murphy PM and Tiffany HL. Cloning of complementary DNA encoding a functional human interleukin-8 receptor. Science 253:1280-3 (1991) PMID:1891716
- Reutershan J et al. Critical role of endothelial CXCR2 in LPS-induced neutrophil migration into the lung. J Clin Invest 116:695-702 (2006) doi:10.1172/JCI27009
